N-acetylmuramoyl-L-alanyl-D-isoglutaminyl-N-(beta-D-asparaginyl)-L-lysyl-D-alanine-diphosphoundecaprenyl-N-acetylglucosamine (cpd23342) in ModelSEED biochemistry

formula C95H156N10O26P2, charge -2, mass 1916.0; SMILES CC(=O)N[C@H]1[C@H](O[C@H]2[C@H](O[C@H](C)C(=O)N[C@@H](C)C(=O)N[C@H](CCC(=O)N[C@@H](CCCCNC(=O)C[C@@H]([NH3+])C(N)=O)C(=O)N[C@H](C)C(=O)[O-])C(N)=O)[C@@H](NC(C)=O)[C@@H](OP(=O)([O-])OP(=O)([O-])OC/C=C(/C)CC/C=C(/C)CC/C=C(/C)CC/C=C(/C)CC/C=C(/C)CC/C=C(/C)CC/C=C(/C)CC/C=C(/C)CC/C=C(\C)CC/C=C(\C)CCC=C(C)C)O[C@@H]2CO)O[C@H](CO)[C@@H](O)[C@@H]1O; InChIKey DBUGXOQEAQNJAT-SIKABHFDSA-L

Synonyms: Und-PP-[beta-D-GlcNAc-(1->4)]-MurNAc-L-Ala-gamma-D-iGln-(6-N-beta-D-Asn)-L-Lys-D-Ala; Und-PP-beta-D-GlcNAc-(1->4)-MurNAc-L-Ala-gamma-D-iGln-(6-N-beta-D-Asn)-L-Lys-D-Ala; [beta-GlcNAc-(1-4)-Mur2Ac(oyl-L-Ala-gamma-D-iGln-6-N-(beta-D-Asn)-L-Lys-D-Ala)]n; [beta-GlcNAc-(1-4)-MurNAc(oyl-L-Ala-gamma-D-iGln-6-N-(beta-D-Asn)-L-Lys-D-Ala)]n; beta-D-GlcNAc-(1->4)-MurNAc(oyl-L-Ala-gamma-D-iGln-(6-N-beta-D-Asn)-L-Lys-D-Ala)-PP-Und; ditrans,octacis-undecaprenyldiphospho-N-acetyl-(N-acetylglucosaminyl)muramoyl-L-alanyl-gamma-D-isoglutaminyl-N-(beta-D-asparaginyl)-L-lysyl-D-alanine

MetaCyc CPD-12307

Formed in:
- H2O + N-acetylmuramoyl-L-alanyl-D-isoglutaminyl-N-(beta-D-asparaginyl)-L-lysyl-D-alanyl-D-alanine-diphosphoundecaprenyl-N-acetylglucosamine <=> D-Alanine + N-acetylmuramoyl-L-alanyl-D-isoglutaminyl-N-(beta-D-asparaginyl)-L-lysyl-D-alanine-diphosphoundecaprenyl-N-acetylglucosamine (rxn58017)
- Bactoprenyl diphosphate => N-acetylmuramoyl-L-alanyl-D-isoglutaminyl-N-(beta-D-asparaginyl)-L-lysyl-D-alanine-diphosphoundecaprenyl-N-acetylglucosamine (rxn60499)
Consumed in:
- H2O + N-acetylmuramoyl-L-alanyl-D-isoglutaminyl-N-(beta-D-asparaginyl)-L-lysyl-D-alanine-diphosphoundecaprenyl-N-acetylglucosamine => NH3 + N-acetylmuramoyl-L-alanyl-D-isoglutaminyl-N-(beta-D-asparatyl)-L-lysyl-D-alanine-diphosphoundecaprenyl-N-acetylglucosamine (rxn21654)
- 2 N-acetylmuramoyl-L-alanyl-D-isoglutaminyl-N-(beta-D-asparaginyl)-L-lysyl-D-alanine-diphosphoundecaprenyl-N-acetylglucosamine <=> H+ + Bactoprenyl diphosphate + a peptidoglycan dimer (tetrapeptide) (rxn21659, EC 2.4.1.129)
- H2O + N-acetylmuramoyl-L-alanyl-D-isoglutaminyl-N-(beta-D-asparaginyl)-L-lysyl-D-alanine-diphosphoundecaprenyl-N-acetylglucosamine <=> D-Alanine + Und-PP-[beta-D-GlcNAc-(1->4)]-MurNAc-L-Ala-gamma-D-iGln-(6-N-beta-D-Asn)-L-Lys (rxn59569)